SELENBP1
Organism: Homo sapiens

Complexes listed under this subunit:
GPX1-SBP1 complex: GPX1, SELENBP1 [CORUM; PMID 20530237]